Organism: Homo sapiens

Steps in order:

Step 1: Phosphorylation reaction
Equation: MKK7 → MKK7_p {phosphorylated}
Location: cytosol
Enzyme or catalyst: TAK1_p_act {phosphorylated}
Where:
  MKK7: any of MAP2K7
  MKK7_p: any of MAP2K7
  TAK1_p_act: family of Homo sapiens MAP3K7; Caenorhabditis elegans mom-4
PMID: 11390361
Leads to: step 2

Step 2: Phosphorylation reaction
Equation: JNK1 → JNK1_p {phosphorylated at 180}
Location: cytosol
Enzyme or catalyst: MKK7_p {phosphorylated}, obsolete activation of JUN kinase activity
Where:
  JNK1: any of MAPK8
  JNK1_p: any of MAPK8
PMID: 11390361
Leads to: step 3

Step 3: Translocation
Equation: JNK1_p {phosphorylated at 180} [cytosol] → JNK1_p {phosphorylated at 180} [nucleus]
Regulated by: nuclear pore complex [nuclear membrane]
Leads to: step 4

Step 4: Phosphorylation reaction
Equation: c-JUN → c-JUN_p {phosphorylated at 73, phosphorylated at 63}
Location: nucleus
Enzyme or catalyst: JNK1_p {phosphorylated at 180}
Where:
  c-JUN: any of JUN
  c-JUN_p: any of JUN
PMID: 11390361

Genes (4): JUN, MAP2K7, MAP3K7, MAPK8
Caenorhabditis elegans genes: mom-4

Pathway: JNK cascade ( IL-1 signaling pathway (through JNK cascade) )
INOH (Pathway Commons 12) P121; GO: JNK cascade (GO:0007254)

PMID: 11390361, 12620219